Receptor: ELFN1
Organism: Homo sapiens
Protein name: Protein ELFN1

Ligands in cell-cell communication lists:
FLT1 (Vascular endothelial growth factor receptor 1): listed by Cellinker (via LIANA)